SLC25A4: innate immunity interactions
Curated in InnateDB. Organism: Homo sapiens.

CDK2 physically associates with SLC25A4 (physical association). coimmunoprecipitation, embryonic stem cell line, PMID 21319273